Pathway figure: Leptin-induced signaling pathways
Paper: New Actors Driving the Epithelial–Mesenchymal Transition in Cancer: The Role of Leptin. Monserrat Olea-Flores, et al. Biomolecules. 2020 Dec;10(12):1676. PMC7765557, F2
Automatic matches of the figure's words to Homo sapiens gene names (unchecked): EGFR, RS1, JAK2, RHOA, ROCK1, SRC, GRB2, PTEN, MTOR, CTNNB1, STAT3, NPY, AGRP, SOCS3, POMC, FOXO1

Caption: Leptin-induced signaling pathways. The leptin signaling pathway is initiated by leptin–ObR-b receptor interaction, recruitment of ROCK1 (Rho associated coiled-coil containing protein kinase 1), and subsequent activation of JAK2 (Janus kinase 2), which phosphorylates downstream Tyr985, Tyr1077, and Tyr1138 residues. Three canonical signaling pathways that trigger leptin have been reported and are related to the regulation of food intake and energy expenditure. The JAK2-STAT3-5 (signal transducer and activator of transcription 3–5) pathways are the major leptin pathways and induce the expression of appetite–regulating genes and SOCS3 (suppressor of cytokine signaling 3). The MAPK/ERK1/2 pathway is related to the expression of early response genes involved in cell proliferation and differentiation. The IRS1-2-PI3K-Akt pathway is initiated by the direct recruitment of IRS (insulin receptor substrate) to JAK2, triggering the activation of proteins related to the expression of weight-regulating neuropeptides. Inhibition of leptin signaling is mediated by SOCS3 through a negative feedback loop, although PTP1B (protein tyrosine phosphatase 1B) proteins have also been reported.
